Organism: Homo sapiens

Regulation collected from pathway and interaction resources:
- SRC (Proto-oncogene tyrosine-protein kinase Src) activates [this gene product] [PhosphoSite, REACH, RLIMS-P, SIGNOR, Sparser, iPTMnet; PMID 23678037, 27603901]
- AR (Androgen receptor) regulates transcription of [this gene product] [HTRIdb; PMID 20610535]
- PTTG1 (Securin) induces transcription of [this gene product] [TRRUST; PMID 15886233]
- RUNX2 (Runt-related transcription factor 2) induces transcription of [this gene product] [ExTRI, NTNU.Curated; PMID 15190888]
- Transcription factors without a cited paper, each regulates transcription of [this gene product]: STAT1 [PAZAR, RegNetwork, TRED, DoRothEA confidence A]; STAT3 [ReMap, RegNetwork, TRED, DoRothEA confidence B]
- Phosphorylation at Tyr174 by SRC [PhosphoSite, REACH, RLIMS-P, Sparser; PMID 23678037, 27603901]
- Binding partners, no direction known: PTTG1 [HPRD, Lit-BM-17; PMID 10781616]

Intercellular roles and location: cell surface, intracellular, plasma membrane transmembrane, transmembrane, transmembrane predicted
NetPath pathways: Epidermal growth factor receptor (EGFR); Fibroblast growth factor-1 (FGF1); T Cell Receptor (TCR)

Target: PTTG1IP
Identifier: P53801
Protein name: Pituitary tumor-transforming gene 1 protein-interacting protein